Glutamate metabolism

Organism: Toxoplasma gondii ME49
Source: Library of Apicomplexan Metabolic Pathways (LAMP)

Glutamate and glutamine are non-essential amino acids in both Toxoplasma gondii and Plasmodium falciparum as in humans. Both organisms possess NAD+-specific (1.4.1.2) and NADP+-specific (1.4.1.4, 2 isoforms in P. falciparum and 1 in T. gondii) glutamate dehydrogenases that catalyse reversible conversion of glutamate to 2-oxoglutarate. The metabolic pathway in MPMP (http://sites.huji.ac.il/malaria/maps/glutamatemetpath.html) is extended here for Toxoplasma as it possesses the capability to de novo synthesise proline from glutamate as in humans [1]. The genes for all the enzymes involved in this process are present in T. gondii gene models. The genes encoding the enzymes glutamate 5-kinase and glutamyl phosphate reductase are absent in P. falciparum genome.
List of genes annotated as tRNA-Glu in T. gondii genome
List of genes annotated as tRNA-Gln in T. gondii genome

Sources and fates of metabolites:
- substrate D-Fructose-6P, from Glycolysis
- product Oxaloacetate, used in Pyruvate metabolism, Tricarboxylic acid (TCA) cycle
- substrate 2-oxoglutarate, from Tricarboxylic acid (TCA) cycle
- substrate gamma-glutamylcysteine, from Redox metabolism
- substrate Glucosamine-6P, from Aminosugars metabolism
- substrate Carbamoyl-P, from Pyrimidine metabolism
- substrate L-Proline, from Proline metabolism

Enzymes:
- Glutamate-5-semialdehyde dehydrogenase; EC Number: 1.2.1.41; Gene id: TGME49_270550; Protein localisation: Cytosol; Localisation data source: Previous publication
- Glutamate dehydrogenase; EC Number: 1.4.1.2; Gene id: TGME49_249390; Protein localisation: Mitochondrion; Localisation data source: Previous publication
- Glutamate dehydrogenase; EC Number: 1.4.1.4; Gene id: TGME49_293180; Protein localisation: Cytosol; Localisation data source: Previous publication
- Pyrroline-5-carboxylate reductase; EC Number: 1.5.1.2; Gene id: TGME49_236070; Protein localisation: Extracellular?; Localisation data source: Previous publication
- Pyrroline-5-carboxylate reductase; EC Number: 1.5.1.2; Gene id: TGME49_271610; Protein localisation: Apicoplast; Localisation data source: Previous publication
- Glutaminyl-peptide cyclotransferase; EC Number: 2.3.2.5; Gene id: TGME49_258020
- Aspartate transaminase; EC Number: 2.6.1.1; Gene id: TGME49_248600; Protein localisation: Cytosol; Localisation data source: Previous publication
- Hexosephosphate aminotransferase; EC Number: 2.6.1.16; Gene id: TGME49_231350; Protein localisation: Apicoplast; Localisation data source: Previous publication
- Glutamate 5-kinase; EC Number: 2.7.2.11; Gene id: TGME49_265010
- Glutamyl-tRNA synthetase; EC Number: 6.1.1.17; Gene id: TGME49_241870
- Glutamyl-tRNA synthetase; EC Number: 6.1.1.17; Gene id: TGME49_263870; Protein localisation: Cytosol; Localisation data source: Previous publication
- Glutaminyl-tRNA synthetase; EC Number: 6.1.1.18; Gene id: TGME49_217460; Protein localisation: Cytosol; Mitochondrion; Localisation data source: Apiloc; Previous publication
- L-glutamate ammonia ligase; EC Number: 6.3.1.2; Gene id: TGME49_273490; Protein localisation: Cytosol; Localisation data source: Previous publication
- gamma-Glutamylcysteine synthetase; EC Number: 6.3.2.2; Gene id: TGME49_232590
- Carbamoyl-phosphate synthase Glu synthesizing; EC Number: 6.3.5.5; Gene id: TGME49_215260; Protein localisation: Cytosol; Localisation data source: Previous publication
- Glutamyl-tRNA(Gln) amidotransferase; EC Number: 6.3.5.7; Gene id: TGME49_233838
- other listed genes: TGME49_002320, TGME49_014360, TGME49_018480, TGME49_034622
- other listed genes: TGME49_061550, TGME49_068440, TGME49_068450, TGME49_071891
- other listed genes: TGME49_111190, TGME49_111200
- other listed genes: TGME49_034617, TGME49_067110, TGME49_072220, TGME49_075820
- other listed genes: TGME49_102030, TGME49_105170, TGME49_115200
